Category: Peritoneal Surface Malignancy
Organism: Homo sapiens
Source: DisGeNet, disease

Members (10):
- CALB2, CTNNB1, IGF2BP3, MCAM, MLANA, MUC1, PDPN, SLC2A1, VIM, WT1